# Serine/threonine-protein phosphatase 2A complex, B56 gamma variant
Organism: Homo sapiens
Complex Portal accession: CPX-2576
Assembly: Heterotrimer

Serine/threonine protein phosphatase complex with a central rle in maintaining cellular homeostasis. PP2A-B56 has been associated with maintenance of sister chromatid cohesion, regulation of kinetochore-microtubule attachment and with chromosome biorientation.

Properties: PP2A enzymes consist of heterotrimeric phosphatases comprise an elongated scaffolding “A” subunit, a catalytic “C” subunit, and a substrate-determining regulatory “B” subunit. The C subunit anchors at the C-terminal region of the A subunit, with its carboxyl-terminus sandwiched between the A and B subunits. The B subunit interacts with the N-terminal region of the A subunit.

Gene Ontology: protein phosphatase type 2A complex (GO:0000159); protein serine/threonine phosphatase activity (GO:0004722)

Components:
- PPP2R1A (Serine/threonine-protein phosphatase 2A 65 kDa regulatory subunit A alpha isoform, UniProt P30153), 1 copy
- PPP2CA (Serine/threonine-protein phosphatase 2A catalytic subunit alpha isoform, UniProt P67775), 1 copy
- PPP2R5C (Serine/threonine-protein phosphatase 2A 56 kDa regulatory subunit gamma isoform, UniProt Q13362), 1 copy

EC: 3.1.3.16
Rhea reactions: RHEA:20629, RHEA:47004
Reactome: R-HSA-196206
PDB structures: 2NYM, 2NPP, 2NYL
Evidence: physical interaction evidence used in manual assertion (ECO:0000353); intact:EBI-15639825
References: PMID 17086192